MNXR162017: Phospholipid: diacylglycerol acyltransferase (16:0/16:1(9Z)/16:0)

Reaction: 1,2-Diacyl-sn-glycerol(16:0/16:1(9Z)) (MNXM1091511) + Phosphatidylcholine(20:5(5Z,8Z,11Z,14Z,17Z)/16:0) (MNXM1093794) = 1-20:5(5Z,8Z,11Z,14Z,17Z)-2-lysophosphatidylcholine (MNXM1091654) + Triacylglycerol (16:0/16:1(9Z)/16:0) (MNXM1094176)
Not balanced or not checked.

The same reaction in each source database:
- BiGG PLDAGAT_PALM_HDE_PALM_PC_6_c (Phospholipid: diacylglycerol acyltransferase (16:0/16:1(9Z)/16:0)): 1-20:5(5Z,8Z,11Z,14Z,17Z)-2-lysophosphatidylcholine + Triacylglycerol (16:0/16:1(9Z)/16:0) = 1,2-Diacyl-sn-glycerol(16:0/16:1(9Z)) + Phosphatidylcholine(20:5(5Z,8Z,11Z,14Z,17Z)/16:0)
